a [protein] C-terminal L-alaninyl-L-cysteine (cpd45326) in ModelSEED biochemistry

formula C6H11N2O3RS, charge 0; SMILES *[NH2+][C@@H](C)C(=O)N[C@@H](CS)C(=O)[O-]

MetaCyc C-terminal-L-Ala-L-Cys

Formed in:
- H2O + ATP + Charged-CYS-tRNAs + a [protein] C-terminal L-alanine <=> PPi + AMP + H+ + CYS-tRNAs + a [protein] C-terminal L-alaninyl-L-cysteine (rxn58931)
Consumed in:
- O2 + a [protein] C-terminal L-alaninyl-L-cysteine <=> Formate + H+ + a [protein] C-terminal L-alaninyl-(2S)-2-amino-2-sulfanylacetate (rxn59907)